A lipid-related gene of Macaca mulatta (LIPID MAPS Proteome Database).

KEGG pathways: Protein processing in endoplasmic reticulum
GO function: UDP-glucose:glycoprotein glucosyltransferase activity (IEA)
GO process: protein glycosylation (IEA)
Domains: Nucleotide-diphospho-sugar transferases; UDP-glucose:Glycoprotein Glucosyltransferase

This is UGGT1, UDP-glucose glycoprotein glucosyltransferase 1 (Macaca mulatta).